Compound: 3-Carbamoyloxymethylcephem
KEGG compound C03674

Properties:
  Formula: C10H9N3O6SR2

Reactions:
  Carbamoyl phosphate + 3-Hydroxymethyl ceph-3-em-4-carboxylate <=> Orthophosphate + 3-Carbamoyloxymethylcephem (R04281, EC 2.1.3.7)

Comment:
  Generic compound in reaction hierarchy

Cross-references:
  PubChem: 6450
  ChEBI: 28084
